Candidate Homo sapiens genes, from OCR of the figure and alias matching: STAR, GUCY2C, CD163L1, CHST3, CGA, LHB, EDIL3, BRD2, FSHB

Caption: The effect of AMH in the steroid biosynthetic pathway.
Paper: Translational Physiology of Anti-Müllerian Hormone: Clinical Applications in Female Fertility Preservation and Cancer Treatment. Rachael Jean Rodgers, et al. Front Endocrinol (Lausanne). 2021;12:689532. PMC8454407, F1
Pathway figure: Translational Physiology of Anti-Müllerian Hormone: Clinical Applications in Female Fertility Preservation and Cancer Treatment
